Organism: Mus musculus
Assembly: Heterotrimer

Components:
Rbbp4 (Histone-binding protein RBBP4, UniProt Q60972), 1 copy
Chaf1b (Chromatin assembly factor 1 subunit B, UniProt Q9D0N7), 1 copy
Chaf1a (Chromatin assembly factor 1 subunit A, UniProt Q9QWF0), 1 copy

Evidence: biological system reconstruction evidence based on orthology evidence used in manual assertion (ECO:0005544)
References: PMID 14519857, PMID 10322140, PMID 17083276

Complex: Chromatin assembly factor 1 complex
Complex Portal accession: CPX-570
Also called: CAF-1; CAF1; p150-p60-p48 complex

Catalyzes de novo assembly of nucleosomes onto newly synthesized DNA, involved in chromatin assembly following both DNA replication and some forms of DNA repair. Binds modified histones H3 and H4 and deposits them as a tetramer, preferentially onto replicating DNA, in a step coupled to the replication process. This is followed by deposition of a pair of dimers of histones H2A and H2B mediated by other factor(s) in a process not necessarily coupled to DNA replication. The histone core of nucleosomes consists of two copies of each of histones H2A, H2B, H3 and H4. CAF-1 nucleosome deposition is thought to be involved in heterochromatic silencing. CAF-1 is essential for S-phase progression in mammalian cells.

Gene Ontology: chromatin (GO:0000785); DNA replication-dependent chromatin assembly (GO:0006335); CAF-1 complex (GO:0033186); histone binding (GO:0042393)